A drug

Properties:
Source: Pimpinella anisum, Illicium verum

Efficacy:
Pharmaceutic aid (flavor)

The drug described above: Anise oil (NF)
KEGG drug D02945

Classification:
Risk category of Japanese OTC drugs > Third-class OTC drugs > Crude drugs > Star anise
Crude drugs > Dicot plants: asterids > Apiaceae (carrot family)
Animal drugs in Japan > 99  Agents for not mainly purpose of therapeutic > 993  Insecticides and insect-repellents > 9939  Other insecticides and insect repellents

Comment:
anise crushed fruits
Obtained by steam distillation
Major component: Anethole

Cross-references:
CAS: 8007-70-3
PubChem: 17397102
